Source: MetaCyc pathway diagram

Processes:
1. cyclohexane-1-carbonyl-CoA + H+ + an oxidized electron-transfer flavoprotein => a reduced electron-transfer flavoprotein + cyclohex-1-ene-1-carbonyl-CoA
   catalysed by: AliB; cyclohexane-1-carbonyl-CoA dehydrogenase (needs or is activated by FAD) (inhibited by cyclohex-1-ene-1-carbonyl-CoA)
2. H+ + cyclohex-1-ene-1-carbonyl-CoA + an oxidized electron-transfer flavoprotein => a reduced electron-transfer flavoprotein + cyclohex-1,5-diene-1-carbonyl-CoA
   catalysed by: cyclohex-1-ene-1-carbonyl-CoA dehydrogenase
3. ATP + benzoate + coenzyme A => benzoyl-CoA + diphosphate + AMP
   catalysed by: HbaA; benzoate-CoA ligase; benzoate-CoA ligase (aerobic); BadA (needs or is activated by Mg2+) (inhibited by benzoyl-CoA); benzoate-CoA ligase (anaerobic); 3-hydroxybenzoate-CoA ligase / benzoate-CoA ligase
4. 2 H2O + 2 a reduced ferredoxin [iron-sulfur] cluster + benzoyl-CoA + 2 ATP <=> 2 phosphate + 2 an oxidized ferredoxin [iron-sulfur] cluster + 2 ADP + cyclohex-1,5-diene-1-carbonyl-CoA
   catalysed by: benzoyl-CoA reductase (BadG, BadF, BadD, BadE); cyclohex-1-ene-1-carbonyl-CoA dehydrogenase; benzoyl-CoA reductase (BcrC, BcrA, BcrD, BcrB)
5. H2O + cyclohex-1,5-diene-1-carbonyl-CoA <=> 6-hydroxycyclohex-1-ene-1-carbonyl-CoA
   catalysed by: Dch; BamR
6. NAD+ + 6-hydroxycyclohex-1-ene-1-carbonyl-CoA <=> NADH + 6-oxocyclohex-1-ene-1-carbonyl-CoA + H+
   catalysed by: Had
7. H2O + 6-oxocyclohex-1-ene-1-carbonyl-CoA => 2-hydroxy-6-oxocyclohexane-1-carbonyl-CoA
8. 2-hydroxy-6-oxocyclohexane-1-carbonyl-CoA + H2O => 3-hydroxypimeloyl-CoA + H+
9. NAD+ + 3-hydroxypimeloyl-CoA => H+ + 3-oxopimeloyl-CoA + NADH
10. 3-oxopimeloyl-CoA + coenzyme A => acetyl-CoA + glutaryl-CoA
11. H+ + an oxidized electron-transfer flavoprotein + glutaryl-CoA => a reduced electron-transfer flavoprotein + (E)-glutaconyl-CoA
   catalysed by: GcdH
12. (E)-glutaconyl-CoA + H+ => crotonyl-CoA + CO2
   catalysed by: glutaconyl-CoA decarboxylase (GcdA, GcdD, GcdC, GcdB); GcdH
13. crotonyl-CoA + H2O <=> (S)-3-hydroxybutanoyl-CoA
   catalysed by: Ech; Crt (inhibited by crotonyl-CoA); crotonyl-CoA hydratase/(S)-3-hydroxybutyryl-CoA dehydrogenase; enoyl-CoA hydratase; crotonase
14. (S)-3-hydroxybutanoyl-CoA + NAD+ => NADH + H+ + acetoacetyl-CoA
   catalysed by: Hbd; crotonyl-CoA hydratase/(S)-3-hydroxybutyryl-CoA dehydrogenase; MdpX
15. acetoacetyl-CoA + coenzyme A <=> 2 acetyl-CoA
   catalysed by: Thl (inhibited by ATP, butanoyl-CoA, coenzyme A, 5,5'-dithio-bis-2-nitrobenzoate, iodoacetamide); acetyl-CoA C-acetyltransferase; PhbA; acetoacetyl-CoA thiolase; BktB; Erg10; PhaA; AtoB (inhibited by acetoacetyl-CoA); cytosolic acetyl-CoA acetyltransferase; MvaE (inhibited by coenzyme A); mitochondrial acetyl-CoA acetyltransferase (needs or is activated by Na+ [mitochondrial matrix], K+ [mitochondrial matrix]); acetyl-CoA acetyltransferase
16. acetyl-CoA + phosphate + ADP => coenzyme A + acetate + ATP
   catalysed by: acetate-CoA ligase (ADP-forming) (AcdB, AcdA)
17. H2O + cyclohexane-1-carbonyl-CoA => H+ + cyclohexane-1-carboxylate + coenzyme A

This is the pathway benzoate fermentation (to acetate and cyclohexane carboxylate)

Identifier: PWY-7402
